Complex: FERRY RAB5 effector complex
Organism: Homo sapiens
Complex Portal accession: CPX-2540
Also called: Five-subunit endosomal Rab5 and RNA/ribosome intermediary complex
Assembly: Heterodecamer

Recruited to the early endosome by binding of RAB5, the complex is involved in the localization and the distribution of specific mRNAs such as transcripts encoding mitochondrial proteins (e.g., mdh2 mRNA), most likely by mediating their endosomal transport. The complex recruits mRNAs and ribosomes to early endosomes through direct mRNA-interaction.

Properties: The complex has an overall clamp-like architecture with two arm-like appendages emanating in opposite directions from a central bulky body. An symmetric CRYZL1 dimer forms the central body however its location in the center of the complex wrapped by PPP1R21 helices blocks the substrate binding site suggesting it is catalytically inactive when in the complex. PPP1R21 acts as a scaffold on which the complex assembles. The antiparallel 6-helix bundle of PPP1R21 (aa 246-498) is folded to form a form a 5 nm-long hollow tube which binds GATAD1.

Gene Ontology: mRNA binding (GO:0003729); early endosome (GO:0005769); regulation of intracellular mRNA localization (GO:1904580)

Components:
CRYZL1 (Ferry endosomal RAB5 effector complex subunit 4, UniProt O95825), 2 copies
PPP1R21 (Protein phosphatase 1 regulatory subunit 21, UniProt Q6ZMI0), 2 copies
GATD1 (Glutamine amidotransferase-like class 1 domain-containing protein 1, UniProt Q8NB37), 4 copies
TBCK (TBC domain-containing protein kinase-like protein, UniProt Q8TEA7), 1 copy
FERRY3 (Ferry endosomal RAB5 effector complex subunit 3, UniProt Q9NQ89), 1 copy

PDB structures: 7ND2
EMDB maps: EMD-12273
Evidence: physical interaction evidence used in manual assertion (ECO:0000353); intact:EBI-44446723
References: PMID 37267905, PMID 37267906